Reaction: 1 Phosphatidyl D myo inositol 3 5 bisphosphate (yeast specific) (MNXM147658) + 100 H2O (WATER) = Phosphatidyl 1D myo 3 inositol (yeast specific) (MNXM5893) + 100 phosphate (MNXM9)
Not balanced or not checked.

The same reaction in each source database:
- BiGG: Phosphate + 0.01 Phosphatidyl 1D myo 3 inositol  yeast specific C4140H7544O1600P200 = H2O H2O + 0.01 1 Phosphatidyl D myo inositol 3 5 bisphosphate  yeast specific C4140H7444O1900P300

Names: 1 phosphatidylinositol 3 5 bisphosphate 5 phosphatase (yeast specific)

Source identifiers: BiGG PI35BP5P_SC
MetaNetX MNXR143281
